DDX52: innate immunity interactions
Curated in InnateDB. Organism: Homo sapiens.

- DDX52 interacts with RNF2 (physical association). anti bait coimmunoprecipitation, epithelial cell, prostate gland, PMID 24457600; affinity chromatography technology, PMID 24457600